MNXR170208: reaction in the MetaNetX namespace

Reaction: H(+) (MNXM1) + 3,4-dihydroxyphenylacetate (MNXM645) + O2 (MNXM735438) + NADPH (MNXM738702) = 2,4,5-trihydroxyphenylacetate (MNXM499959) + NADP(+) (MNXM5) + H2O (WATER)
Mass and charge balanced.
Compounds:
- H(+) (MNXM1; mnx:PROTON), H, charge 1, SMILES [H+]
- 3,4-dihydroxyphenylacetate (MNXM645; chebi:17612), C8H7O4, charge -1, SMILES O=C([O-])CC1=CC=C(O)C(O)=C1
- O2 (MNXM735438; chebi:15379), O2, charge 0, SMILES O=O
- NADPH (MNXM738702; chebi:57783), C21H26N7O17P3, charge -4, SMILES NC(=O)C1=CN([C@@H]2O[C@H](COP(=O)([O-])OP(=O)([O-])OC[C@H]3O[C@@H](N4C=NC5=C4N=CN=C5N)[C@H](OP(=O)([O-])[O-])[C@@H]3O)[C@@H](O)[C@H]2O)C=CC1
- 2,4,5-trihydroxyphenylacetate (MNXM499959; chebi:138056), C8H7O5, charge -1, SMILES O=C([O-])CC1=C(O)C=C(O)C(O)=C1
- NADP(+) (MNXM5; chebi:58349), C21H25N7O17P3, charge -3, SMILES NC(=O)C1=CC=C[N+]([C@@H]2O[C@H](COP(=O)([O-])OP(=O)([O-])OC[C@H]3O[C@@H](N4C=NC5=C4N=CN=C5N)[C@H](OP(=O)([O-])[O-])[C@@H]3O)[C@@H](O)[C@H]2O)=C1
- H2O (WATER; mnx:WATER), H2O, charge 0, SMILES [H]O[H]

The same reaction in each source database:
- Rhea 54092: 3,4-dihydroxyphenylacetate + NADPH + O2 + H(+) = 2,4,5-trihydroxyphenylacetate + NADP(+) + H2O
